Reactions and enzymes of one metabolic pathway
- leucine 2,3-aminomutase (EC 5.4.3.7): (2S)-alpha-leucine = (3R)-beta-leucine
   note: natural substrates
   ids: KEGG R01091; MetaCyc LEUCINE-23-AMINOMUTASE-RXN; BRENDA BR31,BS1198
- no enzyme assigned: (3R)-beta-leucine + 2-oxoglutarate = L-glutamate + 4-methyl-3-oxopentanoate
   note: natural substrates
   ids: MetaCyc RXN-7690
- no enzyme assigned: 4-methyl-3-oxopentanoate + H2O = H+ + isobutanoate + acetate
   note: natural substrates
   ids: MetaCyc RXN-7691
Gene names in square brackets are Swiss-Prot proteins with that EC number.

Pathway: L-leucine degradation II (MetaCyc pathway; reactions matched in BKMS-react)